ModE - Alcaligenaceae
Alcaligenaceae, RegPrecise 3

Biological process: Molybdopterin biosynthesis
Effector: Molybdate
Regulator family: ModE
Regulator type: Transcription factor
Regulation mode: repressor (activator)
Genomes: Bordetella bronchiseptica RB50 (3 genes); Bordetella petrii DSM 12804 (3 genes); Bordetella avium 197N (3 genes)
Most common sites: TTCGTTATATATTCCACTACATAACGCT, TTCGTTATATAGTTCAGTTTATAGCGAG, ATCGTTATATACAAGGCTATATTTCGAT

Regulated gene orthologs, most conserved first:
- modA (Molybdenum ABC transporter, periplasmic molybdenum-binding protein ModA (TC 3.A.1.8.1)): 3 of 3 genomes (BB0825, Bpet0724, BAV2468)
- modB (Molybdenum transport system permease protein ModB (TC 3.A.1.8.1)): 3 of 3 genomes (BB0824, Bpet0725, BAV2467)
- modC (Molybdenum transport ATP-binding protein ModC (TC 3.A.1.8.1)): 2 of 3 genomes (BB0823, Bpet0726)
- modC2 (Molybdenum transport ATP-binding protein ModC (TC 3.A.1.8.1)): 1 of 3 genomes (BAV2466)
